Text mining of the figure suggests these Homo sapiens genes: CD28, CD80, CD86, CD4, ITK, LAT, FOXP3, STAT5B, LCK, GRB2

Caption: Schematic representation of the main alterations in TCR signaling pathway and accessory molecules associated with autoimmunity/immunodeficiency. The major signaling pathways induced by TCR engagement, combined with those derived from CD28 costimulatory molecule, CTLA-4 inhibitory receptor, the tyrosine phosphatase CD45 and IL-2R, involved in the control of T cell activation, and establishment of immunological self-tolerance. In the gray boxes are listed the alterations/pathological conditions associated with dysfunctions of the reported molecules. TCR, T cell receptor
Paper: Cellular and molecular signaling towards T cell immunological self-tolerance. Fortunata Carbone, et al. J Biol Chem. 2024 Apr;300(4). PMC10981134, F1
Pathway figure: Main alterations in TCR signaling pathway and accessory molecules associated with autoimmunity/immunodeficiency
